EC 3.1.1.2: arylesterase (BRENDA) (part 3 of 10)
Reaction: a phenyl acetate + H2O = a phenol + acetate

Substrates and products (continued):
- 4-nitrophenyl propionate + H2O -> 4-nitrophenol + propionate (activity is about 10% of the activity with PON3 (Q15166 (UniProt))); Homo sapiens [Draganov 2005]
- 4-nitrophenyl propionate + H2O -> 4-nitrophenol + propionate (activity is about 65% of the activity with PON3 (Q15166 (UniProt))); Homo sapiens [Draganov 2005]
- 4-nitrophenyl propionate + H2O -> 4-nitrophenol + propionate (activity is about 7% of that with PON1 (P27169 (UniProt))); Homo sapiens [Draganov 2005]
- 4-nitrophenyl valerate + H2O -> 4-nitrophenol + valerate; Lactobacillus helveticus [Fenster 2000]
- 7-aminocephalosporanic acid + H2O -> ?; Gluconobacter oxydans [Inmaculada 2016]
- 9-(2,4-dimethylphenoxycarbonyl)-10-methylacridinium triflate + H2O -> 2,4-dimethylphenol + 10-methylacridinium trifluoromethanesulfonate; Homo sapiens [Abulimite 2015]
- 9-(4-chlorophenoxycarbonyl)-10-methylacridinium triflate + H2O -> 4-chlorophenol + 10-methylacridinium trifluoromethanesulfonate; Homo sapiens [Abulimite 2015]
- 9-(4-chlorophenyloxycarbonyl)-10-methylacridinium triflate + H2O -> 9-carboxy-10-methylacridinium triflate + 4-chlorophenol; Homo sapiens [Mu 2012]
- 9-(4-methylphenoxycarbonyl)-10-methylacridinium triflate + H2O -> 4-methylphenol + 10-methylacridinium trifluoromethanesulfonate; Homo sapiens [Abulimite 2015]
- 9-(4-tert-butylphenoxycarbonyl)-10-methylacridinium triflate + H2O -> 4-tert-butylphenol + 10-methylacridinium trifluoromethanesulfonate; Homo sapiens [Abulimite 2015]
- 9-(phenyloxycarbonyl)-10-methylacridinium triflate + H2O -> phenol + 10-methylacridinium trifluoromethanesulfonate; Homo sapiens [Abulimite 2015]
- [(3-[(3-hydroxypropoxy)carbonyl]-5-[[3-([4-[(3-hydroxypropoxy)carbonyl]benzoyl]oxy)propoxy]carbonyl]phenyl)-lambda4-sulfanetriyl]tris(oxidanide) + H2O -> terephthalic acid + 5-sulfoisophthalic acid + 1,3-propanediol; Pseudomonas oleovorans [Haernvall 2017]
- acetylcholine chloride + H2O -> ?; Felis catus [Ecobichon 1974]
- alpha-naphthyl acetate + H2O -> alpha-naphthol + acetate; Triticum aestivum, Avena fatua, Alopecurus myosuroides, Diabrotica virgifera virgifera, Saccharolobus solfataricus, Saccharolobus solfataricus P1, Sinorhizobium meliloti 1021 [Cummins 2001, Zhou 2004, Park 2008, Hwang 2010]
- benzyl acetate + H2O -> benzyl alcohol + acetate; Homo sapiens [Khersonsky 2005]
- beta-naphthyl acetate + H2O -> beta-naphthol + acetate; Sinorhizobium meliloti 1021 [Hwang 2010]
- binapacryl + H2O -> ?; Triticum aestivum, Avena fatua, Alopecurus myosuroides [Cummins 2001]
- bromoxynil octanoate + H2O -> ?; Triticum aestivum, Avena fatua, Alopecurus myosuroides [Cummins 2001]
- butyl acetate + H2O -> butanol + acetate; Homo sapiens [Khersonsky 2005]
- butyrylcholine iodide + H2O -> ?; Felis catus [Ecobichon 1974]
- can not hydrolyze organophosphates; products: (not stated); Sinorhizobium meliloti 1021 [Hwang 2010]
- cephalosporin C + H2O -> ?; Gluconobacter oxydans [Inmaculada 2016]
- diclofop methyl + H2O -> ?; Triticum aestivum, Avena fatua, Alopecurus myosuroides [Cummins 2001]
- ethyl acetate + H2O -> ethanol + acetate; Homo sapiens [Khersonsky 2005]
- ethyl hexanoate + H2O -> ethanol + hexanoate; Lacticaseibacillus casei [Fenster 2003]
- isopropyl acetate + H2O -> isobutanol + acetate; Homo sapiens [Khersonsky 2005]
- ketoprofen ethyl ester + H2O -> ?; Archaeoglobus fulgidus [Kim 2008]
- methyl 4-(acetyloxy)benzoate + H2O -> methyl 4-hydroxybenzoate + acetate; Homo sapiens [Khersonsky 2005]
- mipafox + H2O -> ?; Mus musculus [Chang 2008]
- naphthalen-2-yl acetate + H2O -> 2-naphthol + acetate; Homo sapiens [Khersonsky 2006]
- p-nitrophenyl butyrate + H2O -> p-nitrophenol + butanoate; Felis catus [Ecobichon 1974]
- p-nitrophenyl propionate + H2O -> p-nitrophenol + propanoate; Felis catus [Ecobichon 1974]
- phenyl acetate + H2O -> phenol + acetate; Homo sapiens, Rattus norvegicus, Oryctolagus cuniculus, Brevundimonas diminuta, Lacticaseibacillus casei, Bos taurus, Mus musculus, Saccharolobus solfataricus, Saccharolobus solfataricus P1, Archaeoglobus fulgidus, synthetic construct, Sulfolobus acidocaldarius, Sulfolobus acidocaldarius DSM 639, Gluconobacter oxydans, Gluconobacter oxydans 621H [Reiner 1995, Gan 1991, Haagen 1992, Pond 1998, Debord 1998, Rodrigo 1999, Kuo 1995, La Du 2001, Vanhooke 1996, Rodrigo 2003, Lorentz 2001, Fenster 2003, Brushia 2001, Lu 2005, Gaidukov 2005, Khersonsky 2005, Yeung 2004, Yeung 2005, Nguyen 2004, Khersonsky 2006, Miyamoto 2005, Lu 2006, Nguyen 2006, Rochu 2007, Can Demirdoegen 2008]
- phenyl acetate + H2O -> phenol + acetate; further papers [Schulpis 2007a, Isik 2007, Schulpis 2007b, Renault 2006, Park 2006, Farid 2008, Kanamori-Kataoka 2009, Efrat 2009, Lopez-Oliva 2009, Garces 2008, Dullaart 2009, Nus 2008, Abraham 2008, Camuzcuoglu 2009a, Keskin 2009, Rock 2008, Park 2008, Pasca 2010, Stoltz 2008, Aksoy 2009, Kim 2008, Stevens 2008, Hu 2009, Karikas 2009, Richter 2009]
- phenyl acetate + H2O -> phenol + acetate; further papers [Nguyen 2009, Hofmann 2009, Popa 2009, Samra 2010, Otto 2010, Renault 2010, Camuzcuoglu 2009b, Harisa 2011, Valiyaveettil 2011a, Olivero-David 2011, Moghtaderi 2011, Hashemi 2011, Cayir 2010, Bayrak 2011, Duygu 2011, Erzengin 2014, Bajaj 2014, Debord 2014, Bzdrenga 2014, Navarro-Gonzalez 2012, Bajaj 2013, Tripathy 2017, Solmaz Avcikurt 2018, Kul 2017, Inmaculada 2016]
- phenyl acetate + H2O -> phenol + acetate; further papers [Zsiros 2016, Arulkumar 2017, Bizon 2018, Kahveci 2015, Cebi 2015, Zargari 2016, Perla-Kajan 2018, Castellazzi 2016, Korkmaz 2016, Korkmaz 2015]
- phenyl acetate + H2O -> phenol + acetate (166% activity compared to 4-nitrophenyl acetate); uncultured organism [Wang 2011]
- phenyl acetate + H2O -> phenol + acetate (PON1 activity determined towards the synthetic compounds paraoxon and phenyl acetate reflects no association with markers of oxidative stress); Homo sapiens [Sumegova 2006, Juretic 2006]
- phenyl acetate + H2O -> phenol + acetate (activity is less than 1% of that with PON1 (P27169 (UniProt))); Homo sapiens [Draganov 2005]
- phenyl acetate + H2O -> phenol + acetate (activity is more than 100fold higher than with PON2 (Q15165 (UniProt)) and PON3 (Q15166 (UniProt))); Homo sapiens [Draganov 2005]
- phenyl acetate + H2O -> phenol + acetate (arylesterase activity is independent of the polymorphic form of PON1); Homo sapiens [Kasprzak 2009]
- phenyl acetate + H2O -> phenol + acetate (arylesterase activity of PON1); Homo sapiens [Krzystek-Korpacka 2008]
- phenyl acetate + H2O -> phenol + acetate (best substrate); Lactobacillus helveticus, Lactobacillus helveticus CNRZ32 [Fenster 2000]
- phenyl acetate + H2O -> phenol + acetate (enzyme protein also shows activities of EC 3.1.8.1 and EC 3.1.1.25); Homo sapiens [Billecke 2000]
- phenyl acetate + H2O -> phenol + acetate (human serum paraoxonase/arylesterase is an esterase with broad substrate specificity. It occurs in two genetically determined allozymic forms, designated types A and B. These allozymes are the products of two allelic genes located at the paraoxonase locus on chromosome 7, which is closely linked to the gene for cystic fibrosis. Paraoxonase activity of the B type isozyme is considerably higher and stimulated more by 1 M NaCl than A-type paraoxonase. The ratio of paraoxonase activity to arylesterase activity of the B-isozyme is about 8, and that of the A isozyme about 1); Homo sapiens [Smolen 1991]
- phenyl acetate + H2O -> phenol + acetate (shows highest hydrolytic rate towards phenyl acetate); Homo sapiens [Tavori 2008]
- phenyl acetate + H2O -> phenol + acetate (the enzyme exists in two genetically determined allozymic forms, and these A and B allozymes possess both paraoxonase and arylesterase activities. B-type esterase has relatively higher paraoxonase activity and is stimulated to a greater degree by 1 M NaCl than the A allozyme); Homo sapiens [La Du 1993]
- phenyl acetate + H2O => phenol + acetate; Bos taurus [Kitchen 1973]
- phenyl valerate + H2O -> phenol + valerate; Mus musculus [Chang 2008]
- phenylacetate + H2O -> phenol + acetate; Homo sapiens [Brushia 2001, Yeung 2005, Kilic 2005, Santanam 2007]
- phenylthioacetate + H2O -> thiophenol + acetate; Lactobacillus helveticus, Lactobacillus helveticus CNRZ32, Lacticaseibacillus casei [Fenster 2000, Fenster 2003]
- PON1 is a lipo-lactonase which is associated with high density lipoprotein and possesses antioxidative properties; products: (not stated); Mus musculus [Rozenberg 2008]
- propioncholine iodide + H2O -> ?; Felis catus [Ecobichon 1974]
- propyl acetate + H2O -> propanol + acetate; Homo sapiens [Khersonsky 2005]
- S-(4-carboxyphenyl)-thioacetate + H2O -> 4-carboxythiophenol + acetate; Homo sapiens [Lorentz 2001]
- S-methyl thiobutanoate + H2O -> methanol + thiobutanoate; Gluconobacter oxydans [Navarro-Gonzalez 2012, Inmaculada 2016]
- thiophenyl acetate + H2O -> ? (27% of the activity with phenyl acetate, A-type enzyme. 34% of the activity with phenyl acetate, B-type enzyme); Homo sapiens [Kuo 1995]
- thiophenyl acetate + H2O -> ? (30.5% of the activity with phenyl acetate); Oryctolagus cuniculus [Kuo 1995]
- thiophenyl acetate + H2O -> thiophenol + acetate; Homo sapiens [Smolen 1991, Lorentz 2001]
- tributyrin + H2O -> dibutyrin + butyrate; Saccharolobus solfataricus [Park 2008]

References:
[Ecobichon 1974] Ecobichon, D.J. Characterization of the esterases of feline serum (1974), Can. J. Biochem., 52, 1073-1078.
[Kitchen 1973] Kitchen, B.J.; Masters, C.J.; Winzor, D.J. Effects of lipid removal on the molecular size and kinetic properties of bovine plasma arylesterase (1973), Biochem. J., 135, 93-99.
[Reiner 1995] Reiner, E.; Simeon-Rudolf, V.; Skrinjaric-Spoljar, M. Catalytic properties and distribution profiles of paraoxonase and cholinesterase phenotypes in human sera (1995), Toxicol. Lett., 82/83, 447-452.
[Gan 1991] Gan, K.N.; Smolen, A.; Eckerson, H.W.; La Du, B.N. Purification of human serum paraoxonase/arylesterase. Evidence for one esterase catalyzing both activities (1991), Drug Metab. Dispos., 19, 100-106.
[Smolen 1991] Smolen, A.; Eckerson, H.W.; Gan, K.N.; Hailat, N.; La Du, B.N. Characteristics of the genetically determined allozymic forms of human serum paraoxonase/arylesterase (1991), Drug Metab. Dispos., 19, 107-112.
[Haagen 1992] Haagen, L.; Brock, A. A new automated method for phenotyping arylesterase (EC 3.1.1.2) based upon inhibition of enzymatic hydrolysis of 4-nitrophenyl acetate by phenyl acetate (1992), Eur. J. Clin. Chem. Clin. Biochem., 30, 391-395.
[Pond 1998] Pond, A.L.; Chambers, H.W.; Coyne, C.P.; Chamers, J.E. Purification of two rat hepatic proteins with A-esterase activity toward chlorpyrifos-oxon and paraoxon (1998), J. Pharmacol. Exp. Ther., 286, 1404-1411.
[Debord 1998] Debord, J.; Dantoine, T.; Bollinger, J.C.; Abraham, M.H.; Verneuil, B.; Merle, L. Inhibition of arylesterase by aliphatic alcohols (1998), Chem. Biol. Interact., 113, 105-115.
[La Du 1993] La Du, B.N.; Adkins, S.; Kuo, C.L.; Lipsig, D. Studies on human serum paraoxonase/arylesterase (1993), Chem. Biol. Interact., 87, 25-34.
[Rodrigo 1999] Rodrigo, L.; Gil, F.; Hernandez, A.F.; Pla, A. Identification of two rat liver proteins with paraoxonase activity: biochemical evidence for the identity of paraoxonase and arylesterase (1999), Chem. Biol. Interact., 119-120, 263-275.
[Kuo 1995] Kuo, C.L.; La Du, B.N. Comparison of purified human and rabbit serum paraoxonases (1995), Drug Metab. Dispos., 23, 935-944.
[La Du 2001] La Du, B.N.; Billecke, S.; Hsu, C.; Haley, R.W.; Broomfield, C.A. Serum paraoxonase (PON1) isozymes: the quantitative analysis of isozymes affecting individual sensitivity to environmental chemicals (2001), Drug Metab. Dispos., 29, 566-569.
[Vanhooke 1996] Vanhooke, J.L.; Benning, M.M.; Raushel, F.M.; Holden, H.M. Three-dimensional structure of the zinc-containing phosphotriesterase with the bound substrate analog diethyl 4-methylbenzylphosphonate (1996), Biochemistry, 35, 6020-6025.
[Rodrigo 2003] Rodrigo, L.; Gil, F.; Hernandez, A.F.; Lopez, O.; Pla, A. Identification of paraoxonase 3 in rat liver microsomes: purification and biochemical properties (2003), Biochem. J., 376, 261-268.
[Lorentz 2001] Lorentz, K.; Wirtz, W.; Weiss, T. Continuous monitoring of arylesterase in human serum (2001), Clin. Chim. Acta, 308, 69-78.
[Billecke 2000] Billecke, S.; Draganov, D.; Counsell, R.; Stetson, P.; Watson, C.; Hsu, C.; La Du, B.N. Human serum paraoxonase (PON1) isozymes Q and R hydrolyze lactones and cyclic carbonate esters (2000), Drug Metab. Dispos., 28, 1335-1342.
[Fenster 2000] Fenster, K.M.; Parkin, K.L.; Steele, J.L. Characterization of an arylesterase from Lactobacillus helveticus CNRZ32 (2000), J. Appl. Microbiol., 88, 572-583.
[Fenster 2003] Fenster, K.M.; Parkin, K.L.; Steele, J.L. Nucleotide sequencing, purification, and biochemical properties of an arylesterase from Lactobacillus casei LILA (2003), J. Dairy Sci., 86, 2547-2557.
[Brushia 2001] Brushia, R.J.; Forte, T.M.; Oda, M.N.; La Du, B.N.; Bielicki, J.K. Baculovirus-mediated expression and purification of human serum paraoxonase 1A (2001), J. Lipid Res., 42, 951-958.
[Cummins 2001] Cummins, I.; Burnet, M.; Edwards, R. Biochemical characterization of esterases active in hydrolysing xenobiotics in wheat and competing weeds (2001), Physiol. Plant., 113, 477-485.
[Lu 2005] Lu, H.; Zhu, J.; Zang, Y.; Ze, Y.; Qin, J. Cloning, high level expression of human paraoxonase-3 in Sf9 cells and pharmacological characterization of its product (2005), Biochem. Pharmacol., 70, 1019-1025.
[Gaidukov 2005] Gaidukov, L.; Tawfik, D.S. High affinity, stability, and lactonase activity of serum paraoxonase PON1 anchored on HDL with ApoA-I (2005), Biochemistry, 44, 11843-11854.
[Khersonsky 2005] Khersonsky, O.; Tawfik, D.S. Structure-reactivity studies of serum paraoxonase PON1 suggest that its native activity is lactonase (2005), Biochemistry, 44, 6371-6382.
[Yeung 2004] Yeung, D.T.; Josse, D.; Nicholson, J.D.; Khanal, A.; McAndrew, C.W.; Bahnson, B.J.; Lenz, D.E.; Cerasoli, D.M. Structure/function analyses of human serum paraoxonase (HuPON1) mutants designed from a DFPase-like homology model (2004), Biochim. Biophys. Acta, 1702, 67-77.
[Yeung 2005] Yeung, D.T.; Lenz, D.E.; Cerasoli, D.M. Analysis of active-site amino-acid residues of human serum paraoxonase using competitive substrates (2005), FEBS J., 272, 2225-2230.
[Nguyen 2004] Nguyen, S.D.; Sok, D.E. Effect of 3,4-dihydroxyphenylalanine on Cu2+-induced inactivation of HDL-associated paraoxonase1 and oxidation of HDL; inactivation of paraoxonase1 activity independent of HDL lipid oxidation (2004), Free Radic. Res., 38, 969-976.
[Khersonsky 2006] Khersonsky, O.; Tawfik, D.S. The histidine 115-histidine 134 dyad mediates the lactonase activity of mammalian serum paraoxonases (2006), J. Biol. Chem., 281, 7649-7656.
[Draganov 2005] Draganov, D.I.; Teiber, J.F.; Speelman, A.; Osawa, Y.; Sunahara, R.; La Du, B.N. Human paraoxonases (PON1, PON2, and PON3) are lactonases with overlapping and distinct substrate specificities (2005), J. Lipid Res., 46, 1239-1247.
[Miyamoto 2005] Miyamoto, T.; Takahashi, Y.; Oohashi, T.; Sato, K.; Oikawa, S. Bovine paraoxonase 1 activities in serum and distribution in lipoproteins (2005), J. Vet. Med. Sci., 67, 243-248.
[Zhou 2004] Zhou, X.; Scharf, M.E.; Sarath, G.; Meinke, L.J.; Chandler, L.D.; Siegfried, B.D. Partial purification and characterization of a methyl-parathion resistance-associated general esterase in Diabrotica virgifera virgifera (Coleoptera: Chrysomelidae) (2004), Pestic. Biochem. Physiol., 78, 114-125.
[Lu 2006] Lu, H.; Zhu, J.; Zang, Y.; Ze, Y.; Qin, J. Cloning, purification, and refolding of human paraoxonase-3 expressed in Escherichia coli and its characterization (2006), Protein Expr. Purif., 46, 92-99.
[Kilic 2005] Kilic, S.S.; Aydin, S.; Kilic, N.; Erman, F.; Celik, I. Serum arylesterase and paraoxonase activity in patients with chronic hepatitis (2005), World J. Gastroenterol., 11, 7351-7354.
[Sumegova 2006] Sumegova, K.; Blazicek, P.; Waczulikova, I.; Zitnanova, I.; Durackova, Z. Activity of paraoxonase 1 (PON1) and its relationship to markers of lipoprotein oxidation in healthy Slovaks (2006), Acta Biochim. Pol., 53, 783-787.
[Juretic 2006] Juretic, D.; Motejlkova, A.; Kunovi?, B.; Reki?, B.; Flegar-Mestri?, Z.; Vuji?, L.; Mesi?, R.; Lukac-Bajalo, J.; Simeon-Rudolf, V. Paraoxonase/arylesterase in serum of patients with type II diabetes mellitus (2006), Acta Pharm., 56, 59-68.
[Santanam 2007] Santanam, N.; Parthasarathy, S. Aspirin is a substrate for paraoxonase-like activity: implications in atherosclerosis (2007), Atherosclerosis, 191, 272-275.
[Nguyen 2006] Nguyen, S.D.; Sok, D.E. Preferable stimulation of PON1 arylesterase activity by phosphatidylcholines with unsaturated acyl chains or oxidized acyl chains at sn-2 position (2006), Biochim. Biophys. Acta, 1758, 499-508.
[Rochu 2007] Rochu, D.; Renault, F.; Clery-Barraud, C.; Chabriere, E.; Masson, P. Stability of highly purified human paraoxonase (PON1): Association with human phosphate binding protein (HPBP) is essential for preserving its active conformation(s) (2007), Biochim. Biophys. Acta, 1774, 874-883.
[Can Demirdoegen 2008] Can Demirdoegen, B.; Tuerkanoglu, A.; Bek, S.; Sanisoglu, Y.; Demirkaya, S.; Vural, O.; Arinc, E.; Adali, O. Paraoxonase/arylesterase ratio, PON1 192Q/R polymorphism and PON1 status are associated with increased risk of ischemic stroke (2008), Clin. Biochem., 41, 1-9.
[Schulpis 2007a] Schulpis, K.H.; Karikas, G.A.; Bartzeliotou, A.; Papakonstantinou, E.D.; Kalogerakou, M.; Tsakiris, S. The effect of diet on paraoxonase 1/arylesterase activities in patients with disorders of galactose metabolism (2007), Clin. Endocrinol. (Oxf.), 67, 687-692.
[Isik 2007] Isik, A.; Koca, S.S.; Ustundag, B.; Celik, H.; Yildirim, A. Paraoxonase and arylesterase levels in rheumatoid arthritis (2007), Clin. Rheumatol., 26, 342-348.
[Schulpis 2007b] Schulpis, K.H.; Bartzeliotou, A.; Tsakiris, S.; Gounaris, A.; Papassotiriou, I. Serum paraoxonase/arylesterase activities in phenylketonuric patients on diet (2007), Eur. J. Clin. Nutr., 61, 803-808.
[Renault 2006] Renault, F.; Chabriere, E.; Andrieu, J.; Dublet, B.; Masson, P.; Rochu, D. Tandem purification of two HDL-associated partner proteins in human plasma, paraoxonase (PON1) and phosphate binding protein (HPBP) using hydroxyapatite chromatography (2006), J. Chromatogr. B, 836, 15-21.
[Park 2006] Park, C.H.; Nguyen, S.D.; Kim, M.R.; Jeong, T.S.; Sok, D.E. Differential effect of lysophospholipids on activities of human plasma paraoxonase1, either soluble or lipid-bound (2006), Lipids, 41, 371-380.
[Farid 2008] Farid, A.S.; Nakahara, K.; Murakami, N.; Hayashi, T.; Horii, Y. Decreased serum paraoxonase-1 activity during intestinal nematode (Nippostrongylus brasiliensis) infection in rats (2008), Am. J. Trop. Med. Hyg., 78, 770-776.
[Kanamori-Kataoka 2009] Kanamori-Kataoka, M.; Seto, Y. Paraoxonase activity against nerve gases measured by capillary electrophoresis and characterization of human serum paraoxonase (PON1) polymorphism in the coding region (Q192R) (2009), Anal. Biochem., 385, 94-100.
[Efrat 2009] Efrat, M.; Rosenblat, M.; Mahmood, S.; Vaya, J.; Aviram, M. Di-oleoyl phosphatidylcholine (PC-18:1) stimulates paraoxonase 1 (PON1) enzymatic and biological activities: in vitro and in vivo studies (2009), Atherosclerosis, 202, 461-469.
[Tavori 2008] Tavori, H.; Khatib, S.; Aviram, M.; Vaya, J. Characterization of the PON1 active site using modeling simulation, in relation to PON1 lactonase activity (2008), Bioorg. Med. Chem., 16, 7504-7509.
[Lopez-Oliva 2009] Lopez-Oliva, E.; Nus, M.; Agis-Torres, A.; Villaro, W.; Sanchez-Montero, J.M.; Munoz-Martinez, E.; Sanchez-Muniz, F.J. Growth hormone improves lipoprotein concentration and arylesterase activity in mice with an atherogenic lipid profile induced by lactalbumin (2009), Br. J. Nutr., 101, 518-526.
[Krzystek-Korpacka 2008] Krzystek-Korpacka, M.; Boehm, D.; Matusiewicz, M.; Diakowska, D.; Grabowski, K.; Gamian, A. Paraoxonase 1 (PON1) status in gastroesophageal malignancies and associated paraneoplastic syndromes - connection with inflammation (2008), Clin. Biochem., 41, 804-811.
[Kasprzak 2009] Kasprzak, M.; Iskra, M.; Majewski, W.; Wielkoszynski, T. Arylesterase and paraoxonase activity of paraoxonase (PON1) affected by ischemia in the plasma of patients with arterial occlusion of the lower limbs (2009), Clin. Biochem., 42, 50-56.
[Garces 2008] Garces, C.; Lopez-Simon, L.; Rubio, R.; Benavente, M.; Cano, B.; Ortega, H.; de Oya, M. High-density lipoprotein cholesterol and paraoxonase 1 (PON1) genetics and serum PON1 activity in prepubertal children in Spain (2008), Clin. Chem. Lab. Med., 46, 809-813.
[Dullaart 2009] Dullaart, R.P.; de Vries, R.; Sluiter, W.J.; Voorbij, H.A. High plasma C-reactive protein (CRP) is related to low paraoxonase-I (PON-I) activity independently of high leptin and low adiponectin in type 2 diabetes mellitus (2009), Clin. Endocrinol. (Oxf.), 70, 221-226.
[Nus 2008] Nus, M.; Sanchez-Muniz, F.J.; Gago, J.V.; Lopez-Oliva, E.; Sanchez-Montero, J.M. Determination of rat and mice arylesterase activity using serum mimetics (2008), Enzyme Microb. Technol., 43, 252-256.
[Abraham 2008] Abraham, P.; Sugumar, E. Increased glutathione levels and activity of PON1 (phenyl acetate esterase) in the liver of rats after a single dose of cyclophosphamide: a defense mechanism? (2008), Exp. Toxicol. Pathol., 59, 301-306.
[Rozenberg 2008] Rozenberg, O.; Shiner, M.; Aviram, M.; Hayek, T. Paraoxonase 1 (PON1) attenuates diabetes development in mice through its antioxidative properties (2008), Free Radic. Biol. Med., 44, 1951-1959.
[Chang 2008] Chang, P.; Long, D.; Sun, Q.; Wang, Q.; Bu, Y.; Wu, Y. Identification and characterization of a splice variant of the catalytic domain of mouse NTE-related esterase (2008), Gene, 417, 43-50.
[Camuzcuoglu 2009a] Camuzcuoglu, H.; Arioz, D.T.; Toy, H.; Kurt, S.; Celik, H.; Erel, O. Serum paraoxonase and arylesterase activities in patients with epithelial ovarian cancer (2009), Gynecol. Oncol., 112, 481-485.
[Keskin 2009] Keskin, M.; Dolar, E.; Dirican, M.; Kiyici, M.; Yilmaz, Y.; Gurel, S.; Nak, S.G.; Erdinc, S.; Gulten, M. Baseline and salt-stimulated paraoxonase and arylesterase activities in patients with chronic liver disease: Relation with disease severity (2009), Intern. Med. J., 39, 243-248.
[Rock 2008] Rock, W.; Rosenblat, M.; Miller-Lotan, R.; Levy, A.P.; Elias, M.; Aviram, M. Consumption of wonderful variety pomegranate juice and extract by diabetic patients increases paraoxonase 1 association with high-density lipoprotein and stimulates its catalytic activities (2008), J. Agric. Food Chem., 56, 8704-8713.
[Park 2008] Park, Y.J.; Yoon, S.J.; Lee, H.B. A novel thermostable arylesterase from the archaeon Sulfolobus solfataricus P1: purification, characterization, and expression (2008), J. Bacteriol., 190, 8086-8095.
[Pasca 2010] Pasca, S.P.; Dronca, E.; Nemes, B.; Kaucsar, T.; Endreffy, E.; Iftene, F.; Benga, I.; Cornean, R.; Dronca, M. Paraoxonase 1 activities and polymorphisms in autism spectrum disorders (2010), J. Cell. Mol. Med., 14, 600-607.
[Stoltz 2008] Stoltz, D.A.; Ozer, E.A.; Taft, P.J.; Barry, M.; Liu, L.; Kiss, P.J.; Moninger, T.O.; Parsek, M.R.; Zabner, J. Drosophila are protected from Pseudomonas aeruginosa lethality by transgenic expression of paraoxonase-1 (2008), J. Clin. Invest., 118, 3123-3131.
[Aksoy 2009] Aksoy, H.; Aksoy, A.N.; Ozkan, A.; Polat, H. Serum lipid profile, oxidative status, and paraoxonase 1 activity in hyperemesis gravidarum (2009), J. Clin. Lab. Anal., 23, 105-109.
[Kim 2008] Kim, S.B.; Lee, W.; Ryu, Y.W. Cloning and characterization of thermostable esterase from Archaeoglobus fulgidus (2008), J. Microbiol., 46, 100-107.
[Stevens 2008] Stevens, R.C.; Suzuki, S.M.; Cole, T.B.; Park, S.S.; Richter, R.J.; Furlong, C.E. Engineered recombinant human paraoxonase 1 (rHuPON1) purified from Escherichia coli protects against organophosphate poisoning (2008), Proc. Natl. Acad. Sci. USA, 105, 12780-12784.
[Hu 2009] Hu, X.; Jiang, X.; Lenz, D.E.; Cerasoli, D.M.; Wallqvist, A. In silico analyses of substrate interactions with human serum paraoxonase 1 (2009), Proteins, 75, 486-498.
[Karikas 2009] Karikas, G.A.; Schulpis, K.H.; Bartzeliotou, A.; Regoutas, S.; Thanopoulou, C.; Papaevangelou, V.; Giannoulia-Karantana, A.; Papassotiriou, I.; Fytou-Pallikari, A. Early effects of sodium valproate monotherapy on serum paraoxonase/arylesterase activities (2009), Scand. J. Clin. Lab. Invest., 69, 31-35.
[Richter 2009] Richter, R.J.; Jarvik, G.P.; Furlong, C.E. Paraoxonase 1 (PON1) status and substrate hydrolysis (2009), Toxicol. Appl. Pharmacol., 235, 1-9.
[Nguyen 2009] Nguyen, S.D.; Hung, N.D.; Cheon-Ho, P.; Ree, K.M.; Dai-Eun, S. Oxidative inactivation of lactonase activity of purified human paraoxonase 1 (PON1) (2009), Biochim. Biophys. Acta, 1790, 155-160.
[Hofmann 2009] Hofmann, J.; Keifer, M.; Furlong, C.; De Roos, A.; Farin, F.; Fenske, R.; van Belle, G.; Checkoway, H. Serum cholinesterase inhibition in relation to paraoxonase-1 (PON1) status among organophosphate-Exposed agricultural pesticide handlers (2009), Environ. Health Perspect., 117, 1402-1408.
[Popa 2009] Popa, C.; van Tits, L.J.; Barrera, P.; Lemmers, H.L.; van den Hoogen, F.H.; van Riel, P.L.; Radstake, T.R.; Netea, M.G.; Roest, M.; Stalenhoef, A.F. Anti-inflammatory therapy with tumour necrosis factor alpha inhibitors improves high-density lipoprotein cholesterol antioxidative capacity in rheumatoid arthritis patients (2009), Ann. Rheum. Dis., 68, 868-872.
[Samra 2010] Samra, Z.Q.; Shabir, S.; Rehmat, Z.; Zaman, M.; Nazir, A.; Dar, N.; Athar, M.A. Synthesis of cholesterol-conjugated magnetic nanoparticles for purification of human paraoxonase 1 (2010), Appl. Biochem. Biotechnol., 162, 671-686.
[Otto 2010] Otto, T.C.; Kasten, S.A.; Kovaleva, E.; Liu, Z.; Buchman, G.; Tolosa, M.; Davis, D.; Smith, J.R.; Balcerzak, R.; Lenz, D.E.; Cerasoli, D.M. Purification and characterization of functional human paraoxonase-1 expressed in Trichoplusia ni larvae (2010), Chem. Biol. Interact., 187, 388-392.
[Hwang 2010] Hwang, H.; Kim, S.; Yoon, S.; Ryu, Y.; Lee, S.Y.; Kim, T.D. Characterization of a novel oligomeric SGNH-arylesterase from Sinorhizobium meliloti 1021 (2010), Int. J. Biol. Macromol., 46, 145-152.
[Renault 2010] Renault, F.; Carus, T.; Clery-Barraud, C.; Elias, M.; Chabriere, E.; Masson, P.; Rochu, D. Integrative analytical approach by capillary electrophoresis and kinetics under high pressure optimized for deciphering intrinsic and extrinsic cofactors that modulate activity and stability of human paraoxonase (PON1) (2010), J. Chromatogr. B Analyt. Technol. Biomed. Life Sci., 878, 1346-1355.
[Camuzcuoglu 2009b] Camuzcuoglu, H.; Toy, H.; Cakir, H.; Celik, H.; Erel, O. Decreased paraoxonase and arylesterase activities in the pathogenesis of future atherosclerotic heart disease in women with gestational diabetes mellitus (2009), J. Womens Health (Larchmt), 18, 1435-1439.
[Wang 2011] Wang, G.; Meng, K.; Luo, H.; Wang, Y.; Huang, H.; Shi, P.; Pan, X.; Yang, P.; Yao, B. Molecular cloning and characterization of a novel SGNH arylesterase from the goat rumen contents (2011), Appl. Microbiol. Biotechnol., 91, 1561-1570.
[Harisa 2011] Harisa, G. L-arginine ameliorates arylesterase/paraoxonase activity of paraoxonase-1 in hypercholesterolemic rats (2011), Asian J. Biochem., 6, 263-272.
[Valiyaveettil 2011a] Valiyaveettil, M.; Alamneh, Y.; Rezk, P.; Biggemann, L.; Perkins, M.W.; Sciuto, A.M.; Doctor, B.P.; Nambiar, M.P. Protective efficacy of catalytic bioscavenger, paraoxonase 1 against sarin and soman exposure in guinea pigs (2011), Biochem. Pharmacol., 81, 800-809.
[Olivero-David 2011] Olivero-David, R.; Schultz-Moreira, A.; Vazquez-Velasco, M.; Gonzalez-Torres, L.; Bastida, S.; Benedi, J.; Isabel Sanchez-Reus, M.; Jose Gonzalez-Munoz, M.; Sanchez-Muniz, F.J. Effects of Nori- and Wakame-enriched meats with or without supplementary cholesterol on arylesterase activity, lipaemia and lipoproteinaemia in growing Wistar rats (2011), Br. J. Nutr., 106, 1476-1486.
[Moghtaderi 2011] Moghtaderi, A.; Hashemi, M.; Dabiri, S.; Moazeni-Roodi, A.; Hosseini, M. Serum paraoxonase and arylesterase activities in patients with lacunar infarction: a case control study (2011), Clin. Biochem., 44, 288-292.
[Hashemi 2011] Hashemi, M.; Kordi-Tamandani, D.M.; Sharifi, N.; Moazeni-Roodi, A.; Kaykhaei, M.A.; Narouie, B.; Torkmanzehi, A. Serum paraoxonase and arylesterase activities in metabolic syndrome in Zahedan, southeast Iran (2011), Eur. J. Endocrinol., 164, 219-222.
[Cayir 2010] Cayir, K.; Bilici, M.; Tekin, S.; Kara, F.; Turkyilmaz, A.; Yildirim, A. Serum paraoxonase and arylesterase activities in esophageal cancer: A controlled study (2010), Eur. J. Gen. Med., 7, 398-403.
[Bayrak 2011] Bayrak, A.; Bayrak, T.; Demirpence, E.; Kilinc, K. Differential hydrolysis of homocysteine thiolactone by purified human serum (192)Q and (192)R PON1 isoenzymes (2011), J. Chromatogr. B, 879, 49-55.
[Duygu 2011] Duygu, F.; Tekin Koruk, S.; Aksoy, N. Serum paraoxonase and arylesterase activities in various forms of hepatitis B virus infection (2011), J. Clin. Lab. Anal., 25, 311-316.
[Erzengin 2014] Erzengin, M.; Demir, D.; Arslan, M.; Sinan, S. Purification and characterization of paraoxonase 1 (PON1) from Swiss Black, Holstein, and Montofon bovines (2014), Appl. Biochem. Biotechnol., 173, 1597-1606.
[Bajaj 2014] Bajaj, P.; Aggarwal, G.; Tripathy, R.K.; Pande, A.H. Interplay between amino acid residues at positions 192 and 115 in modulating hydrolytic activities of human paraoxonase 1 (2014), Biochimie, 105, 202-210.
[Debord 2014] Debord, J.; Bollinger, J.C.; Harel, M.; Dantoine, T. Temperature dependence of binding and catalysis for human serum arylesterase/paraoxonase (2014), Biochimie, 97, 72-77.
[Bzdrenga 2014] Bzdrenga, J.; Hiblot, J.; Gotthard, G.; Champion, C.; Elias, M.; Chabriere, E. SacPox from the thermoacidophilic crenarchaeon Sulfolobus acidocaldarius is a proficient lactonase (2014), BMC Res. Notes, 7, 333.
[Navarro-Gonzalez 2012] Navarro-Gonzalez, I.; Sanchez-Ferrer, A.; Garcia-Carmona, F. Molecular characterization of a novel arylesterase from the wine-associated acetic acid bacterium Gluconobacter oxidans 621H (2012), J. Agric. Food Chem., 60, 10789-10795.
[Bajaj 2013] Bajaj, P.; Tripathy, R.K.; Aggarwal, G.; Pande, A.H. Characterization of human paraoxonase 1 variants suggest that His residues at 115 and 134 positions are not always needed for the lactonase/arylesterase activities of the enzyme (2013), Protein Sci., 22, 1799-1807.
[Mu 2012] Mu, X.; Yu, N.; Wang, C.; Zou, X.; Abulimite, Z.; Xia, Z. Evaluation of a new substrate for measurement of serum PON arylesterase activity (2012), Talanta, 88, 711-716.
[Abulimite 2015] Abulimite, Z.; Mu, X.; Xiao, S.; Liu, M.; Li, Q.; Chen, G. New chemiluminescent substrates of paraoxonase 1 with improved specificity synthesis and properties (2015), Appl. Biochem. Biotechnol., 176, 301-316 .
[Tripathy 2017] Tripathy, R.K.; Aggarwal, G.; Bajaj, P.; Kathuria, D.; Bharatam, P.V.; Pande, A.H. Towards understanding the catalytic mechanism of human paraoxonase 1 experimental and in silico mutagenesis studies (2017), Appl. Biochem. Biotechnol., 182, 1642-1662 .
[Solmaz Avcikurt 2018] Solmaz Avcikurt, A.; Korkut, O. Effect of certain non-steroidal anti-inflammatory drugs on the paraoxonase 2 (PON2) in human monocytic cell line U937 (2018), Arch. Physiol. Biochem., 124, 378-382 .
[Kul 2017] Kul, A.; Uzkeser, H.; Ozturk, N. Paraoxonase and arylesterase levels in Behcets disease and their relations with the disease activity (2017), Biochem. Genet., 55, 335-344 .
[Inmaculada 2016] Inmaculada, N.; Francisco, G. Characterization of cross-linked immobilized arylesterase from Gluconobacter oxydans 621H with activity toward cephalosporin C and 7-aminocephalosporanic acid (2016), Biotechnol. Prog., 32, 36-42 .
[Zsiros 2016] Zsiros, N.; Koncsos, P.; Lorincz, H.; Seres, I.; Katko, M.; Szentpeteri, A.; Varga, V.E.; Fueloep, P.; Paragh, G.; Harangi, M. Paraoxonase-1 arylesterase activity is an independent predictor of myeloperoxidase levels in overweight patients with or without cardiovascular complications (2016), Clin. Biochem., 49, 862-867 .
[Arulkumar 2017] Arulkumar, M.; Vijayan, R.; Penislusshiyan, S.; Sathishkumar, P.; Angayarkanni, J.; Palvannan, T. Alteration of paraoxonase, arylesterase and lactonase activities in people around fluoride endemic area of Tamil Nadu, India (2017), Clin. Chim. Acta, 471, 206-215 .
[Bizon 2018] Bizon, A.; Milnerowicz, H. The effect of divalent metal chelators and cadmium on serum phosphotriesterase, lactonase and arylesterase activities of paraoxonase 1 (2018), Environ. Toxicol. Pharmacol., 58, 77-83 .
[Kahveci 2015] Kahveci, H.; Laloglu, F.; Kilic, O.; Ciftel, M.; Yildirim, A.; Orbak, Z.; Ertekin, V.; Laloglu, E. Serum paraoxonase and arylesterase values as antioxidants in healthy premature infants at fasting and posprandial times (2015), Eur. Rev. Med. Pharmacol. Sci., 19, 1761-1765 .
[Cebi 2015] Cebi, A.; Akgun, E.; Esen, R.; Demir, H.; Cifci, A. The activities of serum paraoxonase and arylesterase and lipid profile in acute myeloid leukemia preliminary results (2015), Eur. Rev. Med. Pharmacol. Sci., 19, 4590-4594 .
[Zargari 2016] Zargari, M.; Sharafeddin, F.; Mahrooz, A.; Alizadeh, A.; Masoumi, P. The common variant Q192R at the paraoxonase 1 (PON1) gene and its activity are responsible for a portion of the altered antioxidant status in type 2 diabetes (2016), Exp. Biol. Med., 241, 1489-1496 .
[Perla-Kajan 2018] Perla-Kajan, J.; Borowczyk, K.; Glowacki, R.; Nygard, O.; Jakubowski, H. Paraoxonase 1 Q192R genotype and activity affect homocysteine thiolactone levels in humans (2018), FASEB J., 32, 6019 .
[Castellazzi 2016] Castellazzi, M.; Trentini, A.; Romani, A.; Valacchi, G.; Bellini, T.; Bonaccorsi, G.; Fainardi, E.; Cavicchio, C.; Passaro, A.; Zuliani, G.; Cervellati, C. Decreased arylesterase activity of paraoxonase-1 (PON-1) might be a common denominator of neuroinflammatory and neurodegenerative diseases (2016), Int. J. Biochem. Cell Biol., 81, 356-363 .
[Haernvall 2017] Haernvall, K.; Zitzenbacher, S.; Yamamoto, M.; Schick, M.B.; Ribitsch, D.; Guebitz, G.M. A new arylesterase from Pseudomonas pseudoalcaligenes can hydrolyze ionic phthalic polyesters (2017), J. Biotechnol., 257, 70-77 .
[Korkmaz 2016] Korkmaz, H.; Tabur, S.; Ozkaya, M.; Oguz, E.; Elboga, U.; Aksoy, N.; Akarsu, E. Paraoxonase and arylesterase levels in autoimmune thyroid diseases (2016), Redox Rep., 21, 227-231 .
[Korkmaz 2015] Korkmaz, H.; Tabur, S.; Oezkaya, M.; Aksoy, N.; Yildiz, H.; Akarsu, E. Paraoxonase and arylesterase activities in patients with papillary thyroid cancer (2015), Scand. J. Clin. Lab. Invest., 75, 259-264 .